MNXR155097: Phosphatidylinositol synthase(plasmodium,C18:1,C18:1)

Reaction: CDP diacylglycerol(plasmodium,C18:1,C18:1) (MNXM1092678) + myo-inositol (MNXM1105941) = Phosphatidyl inositol(plasmodium,C18:1,C18:1) (MNXM1093687) + CMP (MNXM1103302)
Not balanced or not checked.
Compounds:
- CDP diacylglycerol(plasmodium,C18:1,C18:1) (MNXM1092678; biggM:cdpdag_pf_18_1_18_1)
- myo-inositol (MNXM1105941; chebi:17268), C6H12O6, charge 0, SMILES O[C@H]1[C@H](O)[C@@H](O)[C@H](O)[C@@H](O)[C@H]1O
- Phosphatidyl inositol(plasmodium,C18:1,C18:1) (MNXM1093687; biggM:pail_pf_18_1_18_1)
- CMP (MNXM1103302; chebi:60377), C9H12N3O8P, charge -2, SMILES NC1=NC(=O)N([C@@H]2O[C@H](COP(=O)([O-])[O-])[C@@H](O)[C@H]2O)C=C1

The same reaction in each source database:
- BiGG CDIPTr_18_1_18_3 (Phosphatidylinositol synthase(plasmodium,C18:1,C18:1)): CMP C9H12N3O8P + H+ + Phosphatidyl inositol(plasmodium,C18:1,C18:1) = Myo-Inositol + CDP diacylglycerol(plasmodium,C18:1,C18:1)
